One subsystem of Sco-GEM, a genome-scale metabolic model of Streptomyces coelicolor A3(2): 33 reactions and 64 genes.
The model file names no subsystems; reactions are grouped by the subsystem or pathway that their identifiers have in BiGG, VMH, KEGG or MetaCyc, so a group may be only a fragment of its pathway.

reaction | equation | compartment | EC | gene rule | PMID
6-phospho-beta-glucosidase | H2O + Salicin 6-phosphate => 2-(Hydroxymethyl)phenol + D-Glucose 6-phosphate | cytoplasm | 3.2.1.86 | SC6D10.04 [SCO2661] or SC5A7.20 [SCO6670] | -
6-phospho-beta-glucosidase | H2O + Salicin 6-phosphate <=> 2-(Hydroxymethyl)phenol + beta-D-glucose-6-phosphate | cytoplasm | 3.2.1.86 | SC6D10.04 [SCO2661] or SC5A7.20 [SCO6670] | -
glucose-6-phosphate isomerase | D-Glucose 6-phosphate <=> D-Fructose 6-phosphate | cytoplasm | 5.3.1.9 | pgi [SCO1942] or pgi [SCO6659] | -
phosphofructokinase | ATP + D-Fructose 6-phosphate => ADP + D-Fructose 1,6-bisphosphate + H+ | cytoplasm | 2.7.1.11 | SCO5426 or SCO2119 or SCO1214 | -
fructose-bisphosphate aldolase | D-Fructose 1,6-bisphosphate <=> Dihydroxyacetone phosphate + Glyceraldehyde 3-phosphate | cytoplasm | 4.1.2.13 | SCO3649 or agaY [SCO5852] | -
beta-D-fructose-1,6-bisphosphate D-glyceraldehyde-3-phosphate-lyase (glycerone-phosphate-forming) | beta-D-Fructose 1,6-bisphosphate <=> Dihydroxyacetone phosphate + Glyceraldehyde 3-phosphate | cytoplasm | 4.1.2.13 | SCO3649 or agaY [SCO5852] | -
triose-phosphate isomerase | Dihydroxyacetone phosphate <=> Glyceraldehyde 3-phosphate | cytoplasm | 5.3.1.1 | SCF55.02c [SCO0578] or tpiA [SCO1945] | -
glyceraldehyde-3-phosphate dehydrogenase | Glyceraldehyde 3-phosphate + NAD+ + Phosphate <=> 3-Phospho-D-glyceroyl phosphate + H+ + NADH | cytoplasm | 1.2.1.12 | SCO1947 or SCO7040 or SCO7511 | -
phosphoglycerate kinase | 3-Phospho-D-glycerate + ATP <=> 3-Phospho-D-glyceroyl phosphate + ADP | cytoplasm | 2.7.2.3 | pgk [SCO1946] | -
fructose-bisphosphatase | D-Fructose 1,6-bisphosphate + H2O => D-Fructose 6-phosphate + Phosphate | cytoplasm | 3.1.3.11 | glpX [SCO5047] | -
acetate-CoA ligase (ADP-forming) | Acetate + ATP + CoA <=> Acetyl-CoA + ADP + Phosphate | cytoplasm | 6.2.1.13 | G_SCO5842 [SCO5842] or G_SCO6582 [SCO6582] | -
acetyl-CoA:enzyme N6-(dihydrolipoyl)lysine S-acetyltransferase | Enzyme N6-(dihydrolipoyl)lysine + Acetyl-CoA + H+ <=> S-Acetyldihydrolipoamide + CoA | cytoplasm | 2.3.1.12 | SCO3815 or SCO3829 | -
pyruvate:ferredoxin oxidoreductase;pyruvate ferredoxin oxidoreductase;pyruvate-ferredoxin oxidoreductase;pyruvate synthase | CoA + 2 Oxidized ferredoxin + Pyruvate <=> Acetyl-CoA + CO2 + 2 Reduced ferredoxin + H+ | cytoplasm | 1.2.7.1 | SCD20.12c [SCO4594] or SCD20.13c [SCO4595] or SCAH10.34c [SCO6269] or SCAH10.35c [SCO6270] | -
alcohol dehydrogenase (ethanol, NADP) | Ethanol + NADP+ <=> Acetaldehyde + H+ + NADPH | cytoplasm | 1.1.1.71 | 2SCK31.05 [SCO4945] or SCD95A.04 [SCO4271] | -
enzyme N6-(dihydrolipoyl)lysine:NAD+ oxidoreductase | Enzyme N6-(dihydrolipoyl)lysine + NAD+ <=> Enzyme N6-(lipoyl)lysine + NADH | cytoplasm | 1.8.1.4 | SCM1.17c [SCO0884] or SCO2180 or SCK13.11 [SCO4919] | -
enolase | D-Glycerate 2-phosphate <=> H2O + Phosphoenolpyruvate | cytoplasm | 4.2.1.11 | eno [SCO3096] or eno [SCO7638] | -
ITP:oxaloacetate carboxy-lyase (adding ITP; phosphoenolpyruvate-forming) | ITP + Oxaloacetate <=> CO2 + IDP + Phosphoenolpyruvate | cytoplasm | 4.1.1.32 | 2SCK36.02 [SCO4979] | -
phosphoenolpyruvate carboxykinase (GTP) | GTP + Oxaloacetate <=> CO2 + GDP + Phosphoenolpyruvate | cytoplasm | 4.1.1.32 | 2SCK36.02 [SCO4979] | -
pyruvate kinase | ADP + H+ + Phosphoenolpyruvate => ATP + Pyruvate | cytoplasm | 2.7.1.40 | SCO2014 or SCO5423 | -
pyruvate dehydrogenase | CoA + NAD+ + Pyruvate => Acetyl-CoA + CO2 + NADH | cytoplasm | 2.3.1.12 | 2SCG18.16c [SCO1269] and 2SCG18.17c [SCO1270] and (SCO2183 or aceE [SCO2371] or aceE [SCO7124]) and (SCM1.17c [SCO0884] or SCK13.11 [SCO4919] or SCO2180) and (SCO1268 or SC4B10.24c [SCO7123] or SCO2181) and (SCO3815 or SCO3829) | -
Pyruvate,water dikinase | ATP + H2O + Pyruvate => AMP + 2 H+ + Phosphoenolpyruvate + Phosphate | cytoplasm | 2.7.9.2 | SCJ12.20 [SCO0208] | -
Aldose 1-epimerase | beta-D-glucose <=> D-Glucose | cytoplasm | 5.1.3.3 | SC4A7.21 [SCO2393] or SC4A7.35 [SCO2407] | -
glucokinase (D-glucose:ATP) | ATP + D-Glucose => ADP + D-Glucose 6-phosphate + H+ | cytoplasm | 2.7.1.2 | SCO2126 or SCAH10.25 [SCO6260] or SCG22.23c [SCO1077] or (SCO4145 and SCO5059) or SCO0063 or SCD95A.18c [SCO4285] or SCO6110 | -
Dihydrolipoamide dehydrogenase | Dihydrolipoylprotein + NAD+ => H+ + Lipoylprotein + NADH | cytoplasm | 1.8.1.4 | SCM1.17c [SCO0884] or SCO2180 or SCK13.11 [SCO4919] | -
glucokinase-bglc | ATP + beta-D-glucose => ADP + beta-D-glucose-6-phosphate + H+ | cytoplasm | 2.7.1.2 | SCO0063 or SCG22.23c [SCO1077] or SCO2126 or SCD95A.18c [SCO4285] or SCO6110 or SCAH10.25 [SCO6260] | -
alpha-D-Glucose 6-phosphate ketol-isomerase | alpha-D-Glucose 6-phosphate <=> beta-D-Fructose 6-phosphate | cytoplasm | 5.3.1.9 | pgi [SCO1942] or pgi [SCO6659] | -
phosphoglycerate mutase | D-Glycerate 2-phosphate <=> 3-Phospho-D-glycerate | cytoplasm | 5.4.2.11, 5.4.2.12 | SCO2576 or gpmA [SCO4209] or SC1A2.27c. [SCO6818] | -
1,4-alpha-glucan branching enzyme (glycogen -> bglycogen) | Glycogen => branching glycogen | cytoplasm | 2.4.1.18 | SCO5440 or glgBII [SCO7332] or G_SCO0765 [SCO0765] or G_SCO0554 [SCO0554] or G_SCO7637 [SCO7637] | -
glycogen phosphorylase | branching glycogen + Phosphate => D-Glucose 1-phosphate | cytoplasm | 2.4.1.1 | SCO5444 | -
glucose-1-phosphate adenylyltransferase | ATP + D-Glucose 1-phosphate + H+ => ADPglucose + Diphosphate | cytoplasm | 2.7.7.27 | glgC [SCO0961] | -
glycogen synthase (ADPGlc) | ADPglucose => ADP + Glycogen + H+ | cytoplasm | 2.4.1.21 | SCO0962 | -
glycogen phosphorylase | Glycogen + Phosphate => D-Glucose 1-phosphate | cytoplasm | 2.4.1.1 | SCO5444 | -
glycogen debranching enzyme (bglycogen -> glycogen) | branching glycogen => Glycogen | cytoplasm | 2.4.1.18 | glgX [SCO7338] or SCO5456 or SCO6082 | -

Subsystem: Glycolysis / Gluconeogenesis